Ligand: niflumic acid
Type: synthetic organic, approved drug

Targets:
CaCC [ANO1] (inhibitor, inhibition, non-selective; human)
ClC-1 [CLCN1] (channel blocker, non-selective; human)
ClC-Ka [CLCNKA] (activator, non-selective; pEC50 3.0-5.0; human)
ClC-Ka [CLCNKA] (channel blocker, non-selective; human)
ClC-Kb [CLCNKB] (activator, non-selective; pEC50 3.0-5.0; human)
KNa1.2 [KCNT2] (activator, agonist; pEC50 8.7; human; PMID 20176855, 22851714)
Kv7.1 [KCNQ1] (activator, positive; human; PMID 7969055)
TRPA1 [Trpa1] (activator, activation, non-selective; pEC50 3.3; rat; PMID 19888597)
TRPC4 [Trpc4] (channel blocker, antagonist, non-selective; mouse; PMID 12388058)